A compound

Properties
Formula: C22H32O7
Exact mass: 408.2148
Mol weight: 408.48

Classification
Phytochemical compounds > Terpenoids > Diterpenoids (C20) > Clerodanes

This compound is Cascarillin.
KEGG compound C09071

Cross-references
CAS: 10118-56-6
PubChem: 11263
ChEBI: 3445
KNApSAcK: C00003412
J-GLOBAL: J8.982F
